p53 signaling pathway
Signed pathway graph from BioCarta. Organism: Homo sapiens.
Genes (12): BCL2, CCND1, CDK2, CDK4, CDKN1A, E2F1, GADD45A, MDM2, PCNA, RB1, TIMP3, TP53

- TP53 activates transcription of (+) CDKN1A; GADD45A
- TP53 represses transcription of (-) TIMP3; BCL2
- E2F1 is released or formed from RB/E2F-1
- CDK4/CYCLIN D1/PCNA is a complex of GADD45A, CDK4, CCND1, PCNA
- RB1 is released or formed from MDM2, CDK4/CYCLIN D1/PCNA, CDKN1A, CDK2/CYCLIN E/PCNA, RB/E2F-1